Zymosterol biosynthesis in Septoria lycopersici (Tomato leaf spot fungus)

Class: Steroid biosynthesis

Sub-pathway: zymosterol from lanosterol
Step 2 of 6: Delta(14)-sterol reductase, gene ERG3, UniProt O13597, EC 1.3.1.70
  4,4-dimethyl-5alpha-cholesta-8,24-dien-3beta-ol + NADP(+) = 4,4-dimethyl-5alpha-cholesta-8,14,24-trien-3beta-ol + NADPH + H(+) [RHEA:18561]
  Location: Membrane; Multi-pass membrane protein
